prochloraz
Chrysemys picta, Comparative Toxicogenomics Database, MeSH C045362

Interactions in context:
- prochloraz inhibits the reaction [[6-fluorotestosterone co-treated with Norgestrel] binds to and results in increased activity of AR protein] (PMID 33049310)
